Myo3a: innate immunity interactions
Curated in InnateDB. Organism: Mus musculus.

- Myo3a interacts with Tal1 (physical association; Myo3a dna). chromatin immunoprecipitation assay, hematopoietic progenitor cell, hematopoietic cell line, PMID 19346495
- Zfp322a interacts with Myo3a (physical association; Myo3a dna). chromatin immunoprecipitation array, embryonic stem cell line, PMID 24550733